One subsystem of OptFlux repository model iOD907, a genome-scale metabolic model of Kluyveromyces lactis NRRL Y-1140: 1 reaction and 1 gene.

1. R07324 C3 (D-Glucose6-phosphate<=>1D-myo-Inositol3-phosphate), EC 5.5.1.4
   C00092_D-Glucose 6-phosphate_C6H13O9P <-> C04006_1D-myo-Inositol 3-phosphate_C6H13O9P  (cytoplasmic)
   Genes: INO1_KLULA_KLLA0D16412g
   KEGG R07324

Subsystem: Inositol phosphate metabolism and Streptomycin biosynthesis